WDTC1
Organism: Homo sapiens
Identifier: Q8N5D0
Protein name: WD and tetratricopeptide repeats protein 1

Regulation collected from pathway and interaction resources:
1. AR (Androgen receptor) regulates transcription of WDTC1 [HTRIdb; PMID 20610535]
2. E2F1 (Transcription factor E2F1) regulates transcription of WDTC1 [HOCOMOCO, PAZAR, DoRothEA confidence C; PMID 21310950]
3. E2F4 (Transcription factor E2F4) regulates transcription of WDTC1 [JASPAR, PAZAR, DoRothEA confidence C; PMID 21247883]
4. Binding partners, no direction known: CUL4A [HINT, InnateDB; PMID 16949367, 30945288, 33961781, 21145461]; DDB1 [DIP, HINT, HPRD, IntAct, Lit-BM-17; PMID 19966799, 16949367, 33961781, 35271311, 16964240]; MED23 [HPRD, SPIKE; PMID 12421765, 17145710]

Intercellular roles and location: intracellular